# Azatadine
KEGG compound C07774

Properties:
- Formula: C20H22N2
- Exact mass: 290.1783
- Mol weight: 290.4021

Comment:
- Same as: D07482

Cross-references:
- CAS: 3964-81-6
- PubChem: 9976
- ChEBI: 2946
- NIKKAJI: J8.281C
